Polypeptide chain elongation in Glycine max (Soybean) (Glycine hispida)

Class: Protein biosynthesis

Member: Elongation factor G-1, chloroplastic, gene fusA1, UniProt P34811
  Location: Plastid, chloroplast
  Function: Chloroplast-localized elongation factor EF-G involved in protein synthesis in plastids. Catalyzes the GTP-dependent ribosomal translocation step during translation elongation. During this step, the ribosome changes from the pre-translocational (PRE) to the post-translocational (POST) state as the newly formed A-site-bound peptidyl-tRNA and P-site-bound deacylated tRNA move to the P and E sites, respectively. Catalyzes the coordinated movement of the two tRNA molecules, the mRNA and conformational changes in the ribosome.
  Evidence for the pathway: by sequence model
Member: Elongation factor G-2, chloroplastic, gene fusA2, UniProt I1K0K6
  Location: Plastid, chloroplast
  Function: Chloroplast-localized elongation factor EF-G involved in protein synthesis in plastids. Catalyzes the GTP-dependent ribosomal translocation step during translation elongation. During this step, the ribosome changes from the pre-translocational (PRE) to the post-translocational (POST) state as the newly formed A-site-bound peptidyl-tRNA and P-site-bound deacylated tRNA move to the P and E sites, respectively. Catalyzes the coordinated movement of the two tRNA molecules, the mRNA and conformational changes in the ribosome.
  Evidence for the pathway: by sequence model
